# protein bicaudal D
KEGG ortholog K18739
Symbol: BICD

[Pathways]
* Viral life cycle - HIV-1 (map03250)

[Diseases]
* Spinal muscular atrophy (H00455)

[Functional classification]
* KEGG Orthology (KO) > Brite Hierarchies > Protein families: genetic information processing > Messenger RNA biogenesis
* KEGG Orthology (KO) > Brite Hierarchies > Protein families: genetic information processing > Membrane trafficking
* Messenger RNA biogenesis > Eukaryotic type > mRNA surveillance and transport factors > Factors involved in mRNA localization > Cargo complex
* Membrane trafficking > Endosome - Golgi transport > Rab GTPases and associated proteins > Rab associated proteins

[Genes in model organisms]
* Homo sapiens (human): BICD2, BICD1
* Mus musculus (house mouse): Bicd1, Bicd2
* Drosophila melanogaster (fruit fly): BicD
* Caenorhabditis elegans (nematode): bicd-1
* Rattus norvegicus (rat): Bicd2, Bicd1
* Danio rerio (zebrafish): 100330316, bicd2a, bicd1a, bicd2b, zgc:162200

[Cross-references]
* GO: 0045502

[References]
* Hoogenraad CC et al. Bicaudal D induces selective dynein-mediated microtubule minus end-directed transport. EMBO J 22:6004-15 (2003) doi:10.1093/emboj/cdg592
